One subsystem of iCstr1115FB23 (BioModels MODEL2304270002), a genome-scale metabolic model of Corynebacterium striatum: 197 reactions and 208 genes (part 2 of 2).

reaction | equation | compartment | EC | gene rule | PMID
L-Tryptophan decarboxy-lyase | H+ + L-Tryptophan → CO2 + Tryptamine cytosol | default | 4.1.1.28 | - | -
Chorismate mutase | Chorismate → Prephenate | default | 5.4.99.5 | I6I72_RS02830 [I6I72_02830] | -
Prephenate dehydrogenase | NAD+ + Prephenate → 3-(4-Hydroxyphenyl)pyruvate + CO2 + NADH | default | 1.3.1.12 | I6I72_RS06395 [I6I72_06395] | -
Prephenate dehydratase | H+ + Prephenate → CO2 + H2O + Phenylpyruvate | default | 4.2.1.51, 4.2.1.91 | pheA [I6I72_08405] | -
Isochorismate synthase | Chorismate ⇌ Isochorismate | default | 5.4.4.2 | I6I72_RS01040 [I6I72_01040] | -
Histidinol-phosphatase | H2O + L-Histidinol phosphate → L-Histidinol + Phosphate | default | 3.1.3.15 | hisB [I6I72_11870] or I6I72_RS03195 [I6I72_03195] | -
Malate dehydrogenase | L-Malate + NAD+ ⇌ H+ + NADH + Oxaloacetate | default | 1.1.1.299, 1.1.1.37 | I6I72_RS10545 [I6I72_10545] or I6I72_RS10845 [I6I72_10845] or I6I72_RS13455 [I6I72_13455] | -
Phosphoenolpyruvate carboxykinase (GTP) | GTP + Oxaloacetate → CO2 + GDP + Phosphoenolpyruvate | default | 4.1.1.32 | I6I72_RS08635 [I6I72_08635] | -
Enolase | D-Glycerate 2-phosphate ⇌ H2O + Phosphoenolpyruvate | default | 4.2.1.11 | eno [I6I72_02255] | -
Pyruvate kinase | ADP + H+ + Phosphoenolpyruvate → ATP + Pyruvate | default | 2.7.1.40 | pyk [I6I72_11925] | -
Succinyl-CoA synthetase (ADP-forming) | ATP + CoA + Succinate ⇌ ADP + Phosphate + Succinyl-CoA | default | 6.2.1.5 | I6I72_RS09645 [I6I72_09645] or (sucD [I6I72_07180] and sucC [I6I72_07185]) | -
Homoserine O-succinyltransferase | L-Homoserine + Succinyl-CoA → CoA + O-Succinyl-L-homoserine | default | 2.3.1.46 | - | -
Ornithine carbamoyltransferase | Carbamoyl phosphate + Ornithine ⇌ L-Citrulline + H+ + Phosphate | default | 2.1.3.3 | argF [I6I72_13420] | -
Argininosuccinate synthase | L-Aspartate + ATP + L-Citrulline → AMP + N(omega)-(L-Arginino)succinate + H+ + Diphosphate | default | 6.3.4.5 | I6I72_RS13465 [I6I72_13465] | -
Argininosuccinate lyase | N(omega)-(L-Arginino)succinate ⇌ L-Arginine + Fumarate | default | 4.3.2.1 | argH [I6I72_13470] | -
Arginine deiminase | L-Arginine + H2O → L-Citrulline + Ammonium | default | 3.5.3.6 | I6I72_RS03635 [I6I72_03635] | -
Arginase | L-Arginine + H2O → L_Ornithine + Urea | default | 3.5.3.1 | - | -
Adenylosuccinate lyase | (S)-2-[5-Amino-1-(5-phospho-D-ribosyl)imidazole-4-carboxamido]succinate ⇌ 5-Amino-1-(5-Phospho-D-ribosyl)imidazole-4-carboxamide + Fumarate | default | 4.3.2.2 | purB [I6I72_09505] | -
Fumarase | Fumarate + H2O ⇌ L-Malate | default | 4.2.1.2 | I6I72_RS02115 [I6I72_02115] | -
Ornithine Decarboxylase | H+ + Ornithine → CO2 + Putrescine | default | 4.1.1.17 | I6I72_RS04995 [I6I72_04995] | -
Acyl Carrier Protein Synthase | CoA + H2O → 2 H+ + Pantetheine 4'-phosphate + Adenosine 3',5'-bisphosphate | default | 3.6.1.- | I6I72_RS06005 [I6I72_06005] | -
Adenylate kinase | AMP + ATP ⇌ 2 ADP | default | 2.7.4.3 | I6I72_RS04695 [I6I72_04695] | -
ATP phosphoribosyltransferase | ATP + 5-Phospho-alpha-D-ribose 1-diphosphate + 6 H+ → Diphosphate + 1-(5-Phosphoribosyl)-ATP | default | 2.4.2.17 | hisG [I6I72_00475] | -
Phosphoribosyl-ATP pyrophosphatase | H2O + 1-(5-Phosphoribosyl)-ATP → 7 H+ + Diphosphate + 1-(5-Phosphoribosyl)-AMP | default | 3.6.1.31 | I6I72_RS00480 [I6I72_00480] | -
Phosphoribosyl-AMP cyclohydrolase | H2O + 1-(5-Phosphoribosyl)-AMP → 1-(5-Phosphoribosyl)-5-[(5-phosphoribosylamino)methylideneamino]imidazole-4-carboxamide | default | 3.5.4.19 | hisI [I6I72_11905] | -
1-(5-phosphoribosyl)-5-[(5-phosphoribosylamino)methylideneamino)imidazole-4-carboxamide isomerase | 1-(5-Phosphoribosyl)-5-[(5-phosphoribosylamino)methylideneamino]imidazole-4-carboxamide ⇌ 5-[(5-phospho-1-deoxyribulos-1-ylamino)methylideneamino]-1-(5-phosphoribosyl)imidazole-4-carboxamide | default | 5.3.1.16 | priA [I6I72_11890] | -
Imidazole-glycerol-3-phosphate synthase | L-Glutamine + 5-[(5-phospho-1-deoxyribulos-1-ylamino)methylideneamino]-1-(5-phosphoribosyl)imidazole-4-carboxamide → 5-Amino-1-(5-Phospho-D-ribosyl)imidazole-4-carboxamide + D-erythro-1-(Imidazol-4-yl)glycerol 3-phosphate + L-Glutamate + H+ | default | 2.4.2.-, 4.1.3.- | hisH [I6I72_11885] and hisF [I6I72_11900] | -
Imidazoleglycerol-phosphate dehydratase | D-erythro-1-(Imidazol-4-yl)glycerol 3-phosphate → H2O + 3-(Imidazol-4-yl)-2-oxopropyl phosphate | default | 4.2.1.19 | hisB [I6I72_11870] | -
Catalase | 2 Hydrogen peroxide → 2 H2O + O2 | default | 1.11.1.21, 1.11.1.6 | I6I72_RS06165 [I6I72_06165] | -
Diaminopimelate epimerase | LL-2,6-Diaminoheptanedioate ⇌ Meso-2,6-Diaminoheptanedioate | default | 5.1.1.7 | dapF [I6I72_12535] | -
Diaminopimelate decarboxylase | Meso-2,6-Diaminoheptanedioate + H+ → CO2 + L-Lysine | default | 4.1.1.20 | lysA [I6I72_01585] | -
Lysine decarboxylase | H+ + L-Lysine → 1,5-Diaminopentane + CO2 | default | 4.1.1.18 | I6I72_RS01860 [I6I72_01860] | -
Dihydroxy-acid dehydratase (2,3-dihydroxy-3-methylbutanoate) | (R)-2,3-Dihydroxy-3-methylbutanoate → 3-Methyl-2-oxobutanoate + H2O | default | 4.2.1.9 | ilvD [I6I72_01175] | -
Dihydroxy-acid dehydratase (2,3-dihydroxy-3-methylpentanoate) | (R)-2,3-Dihydroxy-3-methylpentanoate → (S)-3-Methyl-2-oxopentanoate + H2O | default | 4.2.1.9 | ilvD [I6I72_01175] | -
2 Methylprop 2 enoyl CoA  2 Methylbut 2 enoyl CoA | Trans-2-Methylbut-2-enoyl-CoA + H2O → (S)-3-Hydroxy-2-methylbutyryl-CoA | default | 4.2.1.17 | I6I72_RS07990 [I6I72_07990] or I6I72_RS08000 [I6I72_08000] or I6I72_RS09200 [I6I72_09200] or I6I72_RS02450 [I6I72_02450] | -
3 hydroxyacyl CoA dehydrogenase  2 Methylacetoacetyl CoA | (S)-3-Hydroxy-2-methylbutyryl-CoA + NAD+ ⇌ 2-Methyl-3-acetoacetyl-CoA + H+ + NADH | default | 1.1.1.178, 1.1.1.35 | fabG [I6I72_10525] or I6I72_RS02425 [I6I72_02425] or I6I72_RS13870 [I6I72_03820] | -
2-Methylacetyl-CoA thiolase | 2-Methyl-3-acetoacetyl-CoA + CoA → Acetyl-CoA + Propanoyl-CoA | default | 2.3.1.16, 2.3.1.9 | I6I72_RS09545 [I6I72_09545] or I6I72_RS02460 [I6I72_02460] | -
Propionyl-CoA carboxylase | ATP + Bicarbonate + Propanoyl-CoA → ADP + H+ + (S)-Methylmalonyl-CoA + Phosphate | default | 6.4.1.3 | I6I72_RS03985 [I6I72_03985] and I6I72_RS04030 [I6I72_04030] | -
Ferrochelatase | Fe2+ + Protoporphyrin → 2 H+ + Protoheme C34H30FeN4O4 | default | 4.99.1.1 | I6I72_RS00555 [I6I72_00555] | -
Heme O synthase | Farnesyl diphosphate + H2O + Protoheme C34H30FeN4O4 → Heme O C49H56FeN4O5 + Diphosphate | default | 2.5.1.- | I6I72_RS00680 [I6I72_00680] | -
Glycerol 3 phosphate dehydrogenase  NAD | Dihydroxyacetone phosphate + H+ + NADH ⇌ Glycerol 3-phosphate + NAD+ | default | 1.1.1.8, 1.1.1.94 | I6I72_RS00930 [I6I72_00930] | -
Glutamine phosphoribosyldiphosphate amidotransferase | L-Glutamine + H2O + 5-Phospho-alpha-D-ribose 1-diphosphate → L-Glutamate + Diphosphate + 5-Phospho-beta-D-ribosylamine | default | 2.4.2.14 | purF [I6I72_09570] | -
Glycolate oxidase | Glycolate + O2 → Glyoxylate + Hydrogen peroxide | default | 1.1.3.15 | I6I72_RS01730 [I6I72_01730] | -
Gluconokinase | ATP + D-Gluconate ⇌ 6-Phospho-D-gluconate + ADP + H+ | default | 2.7.1.12 | - | -
Phosphogluconate dehydrogenase | 6-Phospho-D-gluconate + NADP+ → CO2 + NADPH + D-Ribulose 5-phosphate | default | 1.1.1.351, 1.1.1.44 | gndA [I6I72_00305] | -
3,4-Dihydroxy-2-butanone-4-phosphate synthase | D-Ribulose 5-phosphate → 3,4-dihydroxy-2-butanone 4-phosphate + Formate + H+ | default | 4.1.99.12 | - | -
Riboflavin synthase | 4-(1-D-Ribitylamino)-5-aminouracil + 3,4-dihydroxy-2-butanone 4-phosphate → 6,7-Dimethyl-8-(1-D-ribityl)lumazine + 2 H2O + Phosphate + H+ | default | 2.5.1.78, 2.5.1.9 | ribH [I6I72_00755] | -
Riboflavin synthase | 2 6,7-Dimethyl-8-(1-D-ribityl)lumazine + 2 H+ → 4-(1-D-Ribitylamino)-5-aminouracil + Riboflavin | default | 2.5.1.9 | I6I72_RS00765 [I6I72_00765] | -
Riboflavin kinase | ATP + Riboflavin + H+ → ADP + FMN C17H19N4O9P | default | 2.7.1.26 | I6I72_RS12355 [I6I72_12355] | -
FMN adenylyltransferase | ATP + FMN C17H19N4O9P + H+ → FAD + Diphosphate | default | 2.7.7.2 | I6I72_RS12355 [I6I72_12355] | -
FMN reductase | FMN C17H19N4O9P + NADH → Reduced FMN + NAD+ + H+ | default | 1.5.1.-, 1.5.1.36, 1.5.1.39, 1.5.1.41, 1.5.1.42 | I6I72_RS13150 [I6I72_13150] or I6I72_RS06655 [I6I72_06655] | -
Ribulose 5-phosphate 3-epimerase | D-Ribulose 5-phosphate ⇌ D-Xylulose 5-phosphate | default | 5.1.3.1 | rpe [I6I72_00775] | -
GTP cyclohydrolase II (25drapp) | GTP + 3 H2O → 2,5-Diamino-6-(ribosylamino)-4-(3H)-pyrimidinone 5'-phosphate + Formate + 2 H+ + Diphosphate | default | 3.5.4.25 | I6I72_RS00760 [I6I72_00760] | -
Diaminohydroxyphosphoribosylaminopryrimidine deaminase (25drapp) | 2,5-Diamino-6-(ribosylamino)-4-(3H)-pyrimidinone 5'-phosphate + H2O + H+ → 5-Amino-6-(5'-phosphoribosylamino)uracil + Ammonium | default | 3.5.4.26 | I6I72_RS12950 [I6I72_12950] or ribD [I6I72_00770] | -
5-amino-6-(5-phosphoribosylamino)uracil reductase | 5-Amino-6-(5'-phosphoribosylamino)uracil + H+ + NADPH → 5-Amino-6-(5'-phosphoribitylamino)uracil + NADP+ | default | 1.1.1.193 | I6I72_RS12950 [I6I72_12950] or ribD [I6I72_00770] | -
Pyrimidine phosphatase | 5-Amino-6-(5'-phosphoribitylamino)uracil + H2O → 4-(1-D-Ribitylamino)-5-aminouracil + Phosphate | default | 3.1.3.-, 3.1.3.104 | I6I72_RS02515 [I6I72_02515] | -
Hydroxypyruvate reductase (NADH) | H+ + Hydroxypyruvate + NADH → (R)-Glycerate + NAD+ | default | 1.1.1.26, 1.1.1.29, 1.1.1.81 | I6I72_RS10645 [I6I72_10645] | -
Glycerate kinase | ATP + (R)-Glycerate → 3-Phospho-D-glycerate + ADP + H+ | default | 2.7.1.31 | I6I72_RS12845 [I6I72_12845] or I6I72_RS11950 [I6I72_11950] | -
Phosphoglycerate dehydrogenase | 3-Phospho-D-glycerate + NAD+ → 3-Phosphohydroxypyruvate + H+ + NADH | default | 1.1.1.95 | I6I72_RS10645 [I6I72_10645] or serA [I6I72_01070] | -
Phosphoglycerate mutase | D-Glycerate 2-phosphate ⇌ 3-Phospho-D-glycerate | default | 5.4.2.1, 5.4.2.11, 5.4.2.12 | I6I72_RS08410 [I6I72_08410] or I6I72_RS10695 [I6I72_10695] or I6I72_RS05350 [I6I72_05350] | -
Glycerate kinase | ATP + (R)-Glycerate → D-Glycerate 2-phosphate + ADP + H+ | default | 2.7.1.165, 2.7.1.31 | I6I72_RS12845 [I6I72_12845] or I6I72_RS11950 [I6I72_11950] | -
Hydroxypyruvate reductase (NADPH) | H+ + Hydroxypyruvate + NADPH → (R)-Glycerate + NADP+ | default | 1.1.1.79, 1.1.1.81 | I6I72_RS10645 [I6I72_10645] | -
Homoserine dehydrogenase (NADPH) | L-Homoserine + NADP+ ⇌ L-Aspartate 4-semialdehyde + H+ + NADPH | default | 1.1.1.3 | I6I72_RS01580 [I6I72_01580] | -
Aspartate-semialdehyde dehydrogenase | L-Aspartate 4-semialdehyde + NADP+ + Phosphate ⇌ 4-Phospho-L-aspartate + H+ + NADPH | default | 1.2.1.11 | I6I72_RS06185 [I6I72_06185] | -
Aspartate kinase | L-Aspartate + ATP ⇌ 4-Phospho-L-aspartate + ADP | default | 2.7.2.4 | I6I72_RS06190 [I6I72_06190] | -
Homoserine kinase | ATP + L-Homoserine → ADP + H+ + O-Phospho-L-homoserine | default | 2.7.1.39 | thrB [I6I72_01575] | -
Threonine synthase | H2O + O-Phospho-L-homoserine → Phosphate + L-Threonine | default | 4.2.3.1 | thrC [I6I72_11305] | -
Threonine aldolase | L-Threonine → Acetaldehyde + Glycine | default | 4.1.2.48, 4.1.2.5 | I6I72_RS04445 [I6I72_04445] | -
Alcohol dehydrogenase  reverse rxn  acetaldehyde   ethanol | Acetaldehyde + H+ + NADH ⇌ Ethanol + NAD+ | default | 1.1.1.1, 1.1.1.71 | I6I72_RS12725 [I6I72_12725] or I6I72_RS01225 [I6I72_01225] or I6I72_RS02295 [I6I72_02295] | -
Alcohol dehydrogenase (ethanol) | Ethanol + NAD+ ⇌ Acetaldehyde + H+ + NADH | default | 1.1.1.1, 1.1.1.71 | I6I72_RS02295 [I6I72_02295] | -
Alcohol dehydrogenase (ethanol, NADP) | Ethanol + NADP+ ⇌ Acetaldehyde + H+ + NADPH | default | 1.1.1.1, 1.1.1.184, 1.1.1.2, 1.1.1.21, 1.1.1.71 | I6I72_RS01225 [I6I72_01225] | -
Aldehyde dehydrogenase (acetaldehyde, NAD) | Acetaldehyde + H2O + NAD+ → Acetate + 2 H+ + NADH | default | 1.2.1.3, 1.2.1.5 | I6I72_RS07485 [I6I72_07485] or exaC [I6I72_08920] | -
Aldehyde dehydrogenase (acetaldehyde, NADP) | Acetaldehyde + H2O + NADP+ → Acetate + 2 H+ + NADPH | default | 1.2.1.-, 1.2.1.4, 1.2.1.5 | I6I72_RS07485 [I6I72_07485] or exaC [I6I72_08920] | -
L-threonine deaminase | L-Threonine → 2-Oxobutanoate + Ammonium | default | 4.3.1.19 | ilvA [I6I72_11800] or I6I72_RS12660 [I6I72_12660] | -
IMP dehydrogenase | H2O + IMP + NAD+ → H+ + NADH + Xanthosine 5'-phosphate | default | 1.1.1.205 | I6I72_RS01060 [I6I72_01060] or (I6I72_RS04480 [I6I72_04480] and guaB [I6I72_04485]) | -
Isopentenyl-diphosphate D-isomerase | Isopentenyl diphosphate ⇌ Dimethylallyl diphosphate | default | 5.3.3.2 | idi [I6I72_10840] | -
Dimethylallyltranstransferase | Dimethylallyl diphosphate + Isopentenyl diphosphate → Geranyl diphosphate + Diphosphate | default | 2.5.1.1 | I6I72_RS11600 [I6I72_11600] | -
Geranyltranstransferase | Geranyl diphosphate + Isopentenyl diphosphate → Farnesyl diphosphate + Diphosphate | default | 2.5.1.10 | I6I72_RS02190 [I6I72_02190] | -
Decaprenyl synthase | Farnesyl diphosphate + 7 Isopentenyl diphosphate → All trans Decaprenyl diphosphate + 7 Diphosphate | default | 2.5.1.91 | - | -
Farnesyltranstransferase | Farnesyl diphosphate + Isopentenyl diphosphate → Geranylgeranyl diphosphate + Diphosphate | default | 2.5.1.29 | I6I72_RS11600 [I6I72_11600] | -
Octaprenyl pyrophosphate synthase | Farnesyl diphosphate + 5 Isopentenyl diphosphate + H+ → All-trans-Octaprenyl diphosphate + 5 Diphosphate | default | 2.5.1.90 | - | -
3-isopropylmalate dehydrogenase | 3-Carboxy-2-hydroxy-4-methylpentanoate + NAD+ → 3-Carboxy-4-methyl-2-oxopentanoate + H+ + NADH | default | 1.1.1.85 | I6I72_RS01065 [I6I72_01065] | -
2-Oxo-4-methyl-3-carboxypentanoate decarboxylation | 3-Carboxy-4-methyl-2-oxopentanoate + H+ → 4-Methyl-2-oxopentanoate + CO2 | default | 1.1.1.85 | none (spontaneous) | -
3-isopropylmalate dehydratase | 3-Carboxy-2-hydroxy-4-methylpentanoate ⇌ 2-Isopropylmaleate + H2O | default | 4.2.1.33 | leuD [I6I72_00945] and leuC [I6I72_00950] | -
Mannose 1 phosphate guanylyltransferase | GTP + H+ + D-Mannose 1-phosphate → GDP-D-mannose + Diphosphate | default | 2.7.7.13 | manB [I6I72_03510] | -
Nucleoside-triphosphatase (ATP) | ATP + H2O → ADP + H+ + Phosphate | default | 3.6.1.15, 3.6.1.3, 3.6.1.5, 3.6.1.8, 3.6.3.1, 3.6.3.10, 3.6.3.11, 3.6.3.12, 3.6.3.14, 3.6.3.15, 3.6.3.16, 3.6.3.17, 3.6.3.18, 3.6.3.19, 3.6.3.2, 3.6.3.20, 3.6.3.21, 3.6.3.22, 3.6.3.23, 3.6.3.24, 3.6.3.25, 3.6.3.26, 3.6.3.27, 3.6.3.28, 3.6.3.29, 3.6.3.3, 3.6.3.30, 3.6.3.31, 3.6.3.32, 3.6.3.33, 3.6.3.34, 3.6.3.35, 3.6.3.36, 3.6.3.37, 3.6.3.38, 3.6.3.39, 3.6.3.4, 3.6.3.40, 3.6.3.41, 3.6.3.42, 3.6.3.43, 3.6.3.44, 3.6.3.46, 3.6.3.47, 3.6.3.48, 3.6.3.49, 3.6.3.5, 3.6.3.50, 3.6.3.51, 3.6.3.52, 3.6.3.53, 3.6.3.54, 3.6.3.6, 3.6.3.7, 3.6.3.8, 3.6.3.9, 3.6.4.1, 3.6.4.10, 3.6.4.11, 3.6.4.12, 3.6.4.13, 3.6.4.2, 3.6.4.3, 3.6.4.4, 3.6.4.5, 3.6.4.6, 3.6.4.7, 3.6.4.8, 3.6.4.9 | dnaK [I6I72_08900] or rsgA [I6I72_03380] | -
6-phosphogluconolactonase | 6-phospho-D-glucono-1,5-lactone + H2O → 6-Phospho-D-gluconate + H+ | default | 3.1.1.31 | pgl [I6I72_00705] | -
Phosphomannomutase | D-Mannose 1-phosphate ⇌ D-Mannose 6-phosphate | default | 5.4.2.8 | I6I72_RS11150 [I6I72_11150] or I6I72_RS03490 [I6I72_03490] | -
Sulfate adenylyltransferase | ATP + H+ + Sulfate → Adenosine 5'-phosphosulfate + Diphosphate | default | 2.7.7.4 | cysD [I6I72_08825] and I6I72_RS08830 [I6I72_08830] | -
Trehalose-phosphatase | H2O + Alpha,alpha'-Trehalose 6-phosphate → Phosphate + Trehalose | default | 3.1.3.12 | otsB [I6I72_09435] | -
Xanthosine hydrolase | H2O + Xanthosine → D-Ribose + Xanthine | default | 3.2.2.1 | uriH [I6I72_12820] | -
Xanthine phosphoribosyltransferase | 5-Phospho-alpha-D-ribose 1-diphosphate + Xanthine → Diphosphate + Xanthosine 5'-phosphate | default | 2.4.2.22, 2.4.2.8 | hpt [I6I72_09240] or I6I72_RS06735 [I6I72_06735] | -
ADPglucose diphosphatase | ADPglucose + H2O → AMP + D-Glucose 1-phosphate + 2 H+ | default | 3.6.1.13, 3.6.1.21, 3.6.1.9 | - | -
UTP-glucose-1-phosphate uridylyltransferase (irreversible) | D-Glucose 1-phosphate + H+ + UTP → Diphosphate + UDPglucose | default | 2.7.7.64, 2.7.7.9 | I6I72_RS02635 [I6I72_02635] | -
Glucose-1-phosphate adenylyltransferase | ATP + D-Glucose 1-phosphate + H+ → ADPglucose + Diphosphate | default | 2.7.7.27 | glgC [I6I72_01820] | -
Phosphoglucomutase | D-Glucose 1-phosphate ⇌ D-Glucose 6-phosphate | default | 5.4.2.2, 5.4.2.5, 5.4.2.8 | pgm [I6I72_09775] or I6I72_RS00485 [I6I72_00485] | -
Glucose-6-phosphate phosphatase | D-Glucose 6-phosphate + H2O → D-Glucose + Phosphate | default | 3.1.3.58, 3.1.3.9 | ppgK [I6I72_12880] | -
Hexokinase (D-glucose:ATP) | ATP + D-Glucose → ADP + D-Glucose 6-phosphate + H+ | default | 2.7.1.1, 2.7.1.2 | I6I72_RS11560 [I6I72_11560] or ppgK [I6I72_12880] | -
L-asparaginase | L-Asparagine + H2O → L-Aspartate + Ammonium | default | 3.5.1.1, 3.5.1.38, 3.5.5.4 | I6I72_RS11735 [I6I72_11735] | -
Asparagine synthase (glutamine-hydrolysing) | L-Aspartate + ATP + L-Glutamine + H2O → AMP + L-Asparagine + L-Glutamate + H+ + Diphosphate | default | 6.3.5.4 | asnB [I6I72_11510] | -
Phosphoribosylaminoimidazolesuccinocarboxamide synthase | 5-amino-1-(5-phospho-D-ribosyl)imidazole-4-carboxylate + L-Aspartate + ATP → (S)-2-[5-Amino-1-(5-phospho-D-ribosyl)imidazole-4-carboxamido]succinate + ADP + 2 H+ + Phosphate | default | 6.3.2.6 | I6I72_RS09510 [I6I72_09510] | -

Subsystem: Biosynthesis of secondary metabolites